MNXR186906: reaction in the MetaNetX namespace

Reaction: L-isoleucine-(+)-12-hydroxy-7-isojasmonate + Flavin + H2O = Reduced flavin + O2 + L-isoleucine-(+)-7-isojasmonate
Not balanced or not checked.
Compounds:
- L-isoleucine-(+)-12-hydroxy-7-isojasmonate (MNXM13561; chebi:136181), C18H28NO5, charge -1, SMILES CC[C@H](C)[C@H](NC(=O)C[C@H]1CCC(=O)[C@H]1C/C=C\CCO)C(=O)[O-]
- Flavin (MNXM729101; seedM:cpd11630), C12H9N4O2*, charge 0, SMILES [*]N1C2=CC(C)=C(C)C=C2N=C2C(=O)NC(=O)N=C21
- H2O (WATER; mnx:WATER), H2O, charge 0, SMILES [H]O[H]
- Reduced flavin (MNXM728242; seedM:cpd21035), C12H11N4O2*, charge 0, SMILES [*]N1C2=CC(C)=C(C)C=C2NC2C(=O)NC(=O)N=C21
- O2 (MNXM735438; chebi:15379), O2, charge 0, SMILES O=O
- L-isoleucine-(+)-7-isojasmonate (MNXM9351; chebi:136180), C18H28NO4, charge -1, SMILES CC/C=C\C[C@@H]1C(=O)CC[C@@H]1CC(=O)N[C@H](C(=O)[O-])[C@@H](C)CC

The same reaction in each source database:
- ModelSEED rxn46501: O2 + Reduced flavin + (+)-7-iso-JA-L-Ile = H2O + H+ + Flavin + (3R, 7S)-12-OH-JA-Ile
